# Acrocephalopolysyndactyly type 2
Organism: Homo sapiens
Source: DisGeNet, disease

Members (2):
1. MEGF8, RAB23